N-acetyl-L-aspartyl-L-glutamate(out) + H(+)(out) = N-acetyl-L-aspartyl-L-glutamate(in) + H(+)(in)
Rhea reaction RHEA:72595

Participants:
- N-acetyl-L-aspartyl-L-glutamate [Ac-Asp-Glu(3−)] (outside): CHEBI:76931; formula C11H13N2O8, charge -3; SMILES CC(=O)N[C@@H](CC(=O)[O-])C(=O)N[C@@H](CCC(=O)[O-])C(=O)[O-]
- H(+) [hydron] (outside): CHEBI:15378; formula H, charge 1; SMILES [H+]
- N-acetyl-L-aspartyl-L-glutamate [Ac-Asp-Glu(3−)] (inside): CHEBI:76931; formula C11H13N2O8, charge -3; SMILES CC(=O)N[C@@H](CC(=O)[O-])C(=O)N[C@@H](CCC(=O)[O-])C(=O)[O-]
- H(+) [hydron] (inside): CHEBI:15378; formula H, charge 1; SMILES [H+]
Reaction SMILES (left to right): CC(=O)N[C@@H](CC(=O)[O-])C(=O)N[C@@H](CCC(=O)[O-])C(=O)[O-].[H+]>>CC(=O)N[C@@H](CC(=O)[O-])C(=O)N[C@@H](CCC(=O)[O-])C(=O)[O-].[H+]
Status: approved, transport across a membrane, chemically balanced.
Specific form of: a dipeptide(out) + H(+)(out) = a dipeptide(in) + H(+)(in) (RHEA:64392)

Literature: PMID:9755050
